MNXR176582: RXN-13064.c

Reaction: aldehydo-D-mannose (MNXM1105806) + Oxidized-Flavoproteins (MNXM729102) + H2O (WATER) = 1,5-anhydro-D-mannitol (MNXM3777) + Reduced-Flavoproteins (MNXM728243) + O2 (MNXM735438)
Not balanced or not checked.
EC numbers: 1.14.14.1 (unspecific monooxygenase)

The same reaction in each source database:
- ModelSEED rxn23353 (RXN-13064.c): O2 + 1,5-Anhydro-D-mannitol + Reduced-Flavoproteins = H2O + H+ + MANNOSE + Oxidized-Flavoproteins
